Curated chemical-gene interactions, Comparative Toxicogenomics Database (part 1 of 3)
Organism: Homo sapiens

The compound results in decreased expression of mRNA:
- ACD, ACTG1, ADAMTS1, ADARB1, ALYREF, ANLN, APEX2, ASPM, ATOH8, ATP5IF1, AURKB, BCCIP, BLM, BRCA1, BST1, BUB1, BUB1B, CBX1, CCL2, CCN1, CCN5, CCNA2, CCNB1, CCNB2, CCNF, CD14, CDC20, CDC25A, CDC25C, CDC45, CDC6, CDC7, CDCA5, CDCA7, CDCA7L, CDK1, CDK2, CDK4, CDK5RAP3, CDK6, CDKN2C, CDKN3, CDT1, CENPA, CENPE, CENPF, CENPS, CFH, CHAF1A, CHAF1B, CHEK1, CHTF18, CIT, CITED4, CKS1B, CKS2, CLEC2D, CSTF3, DIAPH3, DLGAP5, DMBX1, DNMT1, DTYMK, E2F1, E2F2, EME1, ESPL1, EXO1, EXOSC2, EZH2, SACK1D, FANCB, FANCD2, FANCG, FANCL, FEN1, FOS, FOXM1, GABBR2, GATA2, GINS2, GMNN, GNE, GP1BB, GTSE1, H2AX, H2BC9, H4C3, HASPIN, HAT1, HAUS7, HDGF, HMGB2, HNRNPA1, HOXA2, HSPA2, ID3, IFITM1, IGFBP3, IL17RB, ILF3, INHA, IQGAP3, ITGB3BP, KAZALD1, KIF11, KIF14, KIF15, KIF20A, KIF20B, KIF23, KIF24, KIF2C, KIF4A, KNTC1, KRT8, LIG1, MAD2L1, MAP2K6, MASTL, MCM2, MCM3, MCM4, MCM5, MCM6, MCM7, MDC1, MDK, MELK, MKI67, MPP2, MXD3, MXRA5, NASP, NCAPG, NDC80, NEIL3, NEK2, NR3C1, NUAK2, NUDT1, NUDT21, NUF2, NUP107, NUSAP1, ORC1, ORC6, PAICS, PAPSS2, PASK (PMID 19140230)
- PBK, PHF19, PKMYT1, PKN3, PLK1, PLK2, PLK4, POLA2, POLD1, POLD3, POLE, POLE2, POLQ, POLR3K, PPIH, PRC1, PRDX2, PRIM1, PRKCE, PTTG1, RAB26, RAD51, RAD51AP1, RAD51C, RAD54L, RANBP1, RBL1, RECQL4, RFC2, RFC3, RFC4, RFC5, RGS4, RNASEH2A, RPA1, RPA2, RPA3, RRM1, RRM2, SGO1, SGO2, SLBP, SLC25A10, SLC2A4RG, SLC7A6, SMC2, SMC4, SNRNP200, SNRPA, SORT1, SPAG5, SREBF1, STIL, STMN1, SUV39H1, TAF5, TIMELESS, TK1, TMEM97, TOP2A, TOPBP1, TPD52L1, TPX2, TRIP13, TRIP6, TSPAN3, TTF2, TTK, TYMS, UBE2C, UHRF1, VRK1, WEE1, XRCC3, ZNF488, ZWINT (PMID 19140230)
- ABCC6, ABCC6P1, ACLY, ACSS2, ADH1B, ADH1C, ADH4, AGXT2, AKAP12, ALDOB, ANG, ANXA10, APCS, AQP9, ATF3, BHLHE40, C3, C8A, C8B, C8G, CALML4, CCN2, CDC20B, CIDEB, COL8A1, CPN1, CYB561A3, CYP2A7, CYP4F2, DEFB1, DMGDH, DNMT3L, DPYS, ELOVL6, ERP27, ETNK2, G0S2, G6PC1, GBA3, GGT5, GNMT, GPAM, HMGCS1, HOGA1, HPX, HRG, HSD17B13, HSD17B6, IGFBP1, IGFBP2, IL1R2, INHBE, INSIG1, KLKB1, LDLR, LPIN1, LSS, MCF2, MFSD2A, MGP, MS4A10, MVK, NAT16, OTC, PCK2, PCSK6, PCSK9, PDZK1IP1, PEG10, PHLDB2, PI3, PKLR, PRODH, RASD1, RGCC, RNASE4, SAA4, SERPINA4, SERPINF1, SERPINF2, SLC10A1, SLC17A4, SLC22A1, SLC22A10, SLC38A3, SLC6A1, SPARCL1, SPP2, SQLE, STC1, SYT7, TGFBR2, THRSP, TKFC, TNFRSF11B, TRIB3, UPB1 (PMID 25572481)
- BCL2L1, CASP8, CCL3, CCL4, CCNG1, CDKN1A, CYP7A1, DNAJA1, DNAJB4, EGR1, FMO1, FMO5, GSTM3, HPRT1, HSPA1L, IGFBP6, IL1A, IL1B, IL6, PRDX1, PTGS1, RPL13A, SOD1, TNFSF10, TP53, UGT1A4, UNG, XRCC1, XRCC2 (PMID 19631733)
- BPIFB4, CCL13, CCN4, CSF3, FRMPD4, PMAIP1, PPP2R2C, RAB27B, STEAP4 (PMID 28934090)
- FOXA1, GATA3, KRT1, KRT13, KRT14, KRT5, TFAP2A, TP63, TRIM29 (PMID 32822399)
- ANGPTL3, APOB, APOC3, MTTP (PMID 32535746)
- ATP5F1B, CYCS, TFAM (PMID 20860658)
- CCND2, MYB, MYC (PMID 12649303)
- CXCL8, FILIP1L, VEGFC (PMID 20846491)
- HDC, MYBL2, PCNA (PMID 11834241)
- BCL2, BCL2L2 (PMID 16149072)
- CCND1, CDKN1B (PMID 12680223)
- FABP3, SLC2A1 (PMID 11162573)
- GSN, NR1I3 (PMID 19022234)
- AR (PMID 17409431)
- ATP5PF (PMID 15949477)
- BIRC5 (PMID 16820965)
- CD36 (PMID 28903485)
- CYBA (PMID 11172467)
- CYP19A1 (PMID 10814527)
- FADS2 (PMID 11916926)
- FN1 (PMID 15908479)
- GJB1 (PMID 40024757)
- GLO1 (PMID 12572858)
- ICAM1 (PMID 17425601)
- KLK3 (PMID 25669987)
- PLA2G4A (PMID 18155510)
- PTGS2 (PMID 16374840)
- SEMA6B (PMID 16525649)
- SERPINE1 (PMID 10768100)
- SKP2 (PMID 12717389)
- SLPI (PMID 32816093)
- SOD2 (PMID 23964924)
- SPP1 (PMID 11426586)
- TERT (PMID 20650001)
- TNF (PMID 16483873)
- VIL1 (PMID 14634802)

The compound results in increased expression of mRNA:
- ADGRG1, ANGPTL4, ANPEP, APOE, APP, ARHGEF2, ARNT2, ASNS, ASS1, ATG4A, BNIP3L, CCL20, CCL5, CCN2, CD55, CD83, CEBPB, CFB, CLDN1, CLDN12, COL7A1, CXCL1, CXCL2, CXCL8, CYP1B1, DCN, DDIT3, DEFB1, DHRS9, DNAJB2, DNAJC12, DNER, DUSP16, EFNA1, EPC1, EREG, ERRFI1, FBN1, FCMR, FMNL2, FOXF1, FSCN1, FST, FTH1, GABARAPL1, GCLC, GFPT2, GLS, GPNMB, GRB10, H1-2, H2AC18, H2BC12, H2BC12L, H2BC21, H2BC5, HIPK2, HSPA6, IER3, IFRD1, IGF2BP3, IGFBP5, IL11, IL24, IL6, IRAK2, IRF1, IRS2, ITGA2, ITGA3, ITGA5, JAZF1, KDM5B, KIAA0319, KIF1A, KLF6, KLHL5, LAMA4, LARP6, LIF, LPP, LTBP4, MAFF, MAOA, MAP4, MICAL1, MINDY3, MN1, MSLN, MSX1, MVP, MXD4, MYO10, NAMPT, NAV1, NDRG1, NFIL3, NID2, NRG1, NRP1, PAPPA, PDLIM7, PHGDH, PHLDA2, PI3, PKD1, PLA2G4C, PLAU, PLD1, PLEC, PPP1R15A, PRDM1, PTGS2, QSOX1, RHOB, RHOF, RIPK2, ROCK1, RRAGC, RUNX1, S1PR3, SEMA3C, SERPINE1, SERPINE2, SESN2, SLC22A4, SLC3A2, SOD2, SOX9, SQSTM1, SRXN1, STAT5A, STC1, STC2, STX11, STX1A, STX3, SVIL, TINF2, TMOD1, TNFAIP3, TNFAIP6, TNFRSF10A, TNFRSF21, TPBG, TRAK1, TRIB3, TSC22D1, VAT1, VCAN (PMID 19140230)
- VTN, WIPF1, WNT5A, ZEB2, ZFHX3 (PMID 19140230)
- AADAC, ADAM23, AKR1B10, AKR1B15, APOA2, ASPA, B4GALNT1, CA12, CD14, CIDEC, CYP2B7P, CYP2C19, CYP2C8, CYP3A43, FXYD5, GPX2, GRM3, HSD11B1, IRF7, LDHB, LY96, MBL2, MGST3, MUC13, OASL, PEMT, PKIB, PLIN1, PLIN2, PLIN4, RAP1GAP, RINL, SGK2, SLC22A11, SPP1, SRPX, SRPX2, STK32A, TRIM38, TXNIP, UGT1A1, VNN1 (PMID 25572481)
- ANXA5, CASP10, CASP8, CAT, CCL3, CCL4, CRYAB, CSF2, CXCL10, CYP1A1, DNAJB4, EPHX2, FASLG, FMO1, GPX1, GSTM3, HMOX1, HSP90AB1, HSPA1A, HSPA2, HSPA4, HSPD1, HSPH1, IL1B, LTA, MT2A, MYC, NFKBIA, NOS2, POR, RAD23A, RAD50, TNF, UGT1A4, UNG, XRCC2 (PMID 19631733)
- ABCB1B, ABCB4, ABCC2, ABCC3, CCND1, CEBPA, CPT1A, CYP2C19, FABP1, FASN, TGFA, TXN, UGT1A10 (PMID 19022234)
- ADAMTS18, ADIPOQ, ADRA1A, CD96, CDH22, MOGAT1, PCK1, PPP1R1A, SCGN, SCN4A (PMID 28934090)
- BMP6, IL1A, MET, PID1, SLC7A11 (PMID 32816093)
- ATF6, EIF2AK3, ERN1, P4HB (PMID 32535746)
- KRT16, KRT6A, KRT6B, KRT6C (PMID 32822399)
- BAX, CDKN1B, TP53 (PMID 17143939)
- CFD, FABP4, PPARG (PMID 10097144)
- ESRRA, ESRRB, PPARGC1A (PMID 20860658)
- ABCA1, CPT1B (PMID 12759900)
- CDH1, CLDN4 (PMID 19285010)
- DDIT4, PCK2 (PMID 20846491)
- EGR1, GADD45A (PMID 15064713)
- FAS, GSN (PMID 22684020)
- FOS, ICAM1 (PMID 11401521)
- HMGCR, HMGCS1 (PMID 12044893)
- MUC2, VIL1 (PMID 14634802)
- OSTN, PDK4 (PMID 16981146)
- PPARA, SOD1 (PMID 11172467)
- ABCG2 (PMID 20804740)
- ATF3 (PMID 16079301)
- CD36 (PMID 18155510)
- CDKN1A (PMID 10441511)
- CPT2 (PMID 27551952)
- CYP2B6 (PMID 17954527)
- CYP3A4 (PMID 10752642)
- GDF15 (PMID 14662774)
- GPD2 (PMID 11162573)
- HSPA5 (PMID 15525695)
- IGFBP1 (PMID 12659874)
- LDLR (PMID 9703316)
- NOS3 (PMID 16949522)
- PRODH (PMID 16303758)
- S100A8 (PMID 28138970)
- SLC2A1 (PMID 9544743)
- SLC5A5 (PMID 15785241)
- VEGFA (PMID 18599600)

The compound results in decreased expression of protein:
- EGFR, FOXA1, KRT13, KRT14, KRT5, TFAP2A, TP63 (PMID 32822399)
- CCNA2, CCNB1, CCND3, CDKN1A (PMID 15729575)
- AR, KLK3, TAF1 (PMID 17409431)
- CCND1, CDK1, CDK2 (PMID 12595159)
- CCND2, MYB, MYC (PMID 12649303)
- BCL2L1, CDKN1B (PMID 12680223)
- BIRC5, CFLAR (PMID 16820965)
- FN1, SP1 (PMID 15908479)
- PCNA, PTGS2 (PMID 16374840)
- ADGRE5 (PMID 15785241)
- ADIPOR1 (PMID 16023994)
- ALB (PMID 25934330)
- BCL2 (PMID 15100737)
- BCL2L2 (PMID 16149072)
- CCNE1 (PMID 11834241)
- CDK4 (PMID 20540935)
- ICAM1 (PMID 17425601)
- INS (PMID 10406828)
- LEP (PMID 10946865)
- PPARGC1A (PMID 20860658)
- SEMA6B (PMID 16525649)
- SKP2 (PMID 12717389)
- SOD2 (PMID 23964924)

The compound results in increased expression of protein:
- PPARA, PPARG, SOD1 (PMID 11172467)
- CASP3, CASP9 (PMID 20540935)
- CDH1, CLDN4 (PMID 19285010)
- CDKN1B, CDKN2C (PMID 11343236)
- CYP2B6, CYP3A4 (PMID 10752642)
- FABP3, FABP4 (PMID 9709955)
- GATA3, KRT16 (PMID 32822399)
- ICAM1, JUN (PMID 11401521)
- ADIPOQ (PMID 16076985)
- ATF3 (PMID 15897233)
- BAX (PMID 15100737)
- CCND1 (PMID 11834241)
- CD14 (PMID 12649303)
- CD36 (PMID 14977855)
- CDKN1A (PMID 10441511)
- EGR1 (PMID 12475986)
- GADD45A (PMID 15064713)
- GDF15 (PMID 14662774)
- HSPA5 (PMID 15525695)
- LPL (PMID 10233209)
- MKI67 (PMID 10097144)
- NOS3 (PMID 16949522)
- PTGS2 (PMID 10866999)
- RB1 (PMID 19908241)
- SLC2A1 (PMID 9589670)
- TNFRSF10B (PMID 16820965)
- TP53 (PMID 12595159)
- VEGFA (PMID 11334422)

The compound results in decreased activity of protein:
- CYP2C19, CYP2C8, CYP2C9, CYP3A4 (PMID 12642470)
- CCL11, IL5 (PMID 12644321)
- CYP17A1, HSD3B2 (PMID 15072549)
- CYP1A1, CYP1B1 (PMID 33814510)
- GLO1, HAGH (PMID 11719831)
- MAOA, MAOB (PMID 22282722)
- MMP2, MMP9 (PMID 18155510)
- NFKB1, RELA (PMID 17425601)
- ABCB11 (PMID 20147439)
- ABCB4 (PMID 28437613)
- ABCC2 (PMID 22646477)
- CDK2 (PMID 11343236)
- CYP19A1 (PMID 10814527)
- CYP2J2 (PMID 12851038)
- GSK3B (PMID 20540935)
- SLC9A1 (PMID 15501982)
- TBXA2R (PMID 16499875)
- TNF (PMID 16483873)

The compound results in increased activity of protein:
- CASP8, CASP9 (PMID 14508522)
- CASP3 (PMID 18407589)
- CASP7 (PMID 22700542)
- CDK2 (PMID 11741176)
- CYP3A4 (PMID 10752642)
- DIO2 (PMID 19036883)
- EGR1 (PMID 12475986)
- ELK1 (PMID 11888673)
- HMGCR (PMID 12044893)
- LDLR (PMID 9703316)
- MAP3K5 (PMID 17975114)
- PPARG (PMID 15345676)

The compound results in decreased secretion of protein:
- CCL4, CCL5, CXCL8 (PMID 20453712)
- APOB, APOC3 (PMID 32535746)
- ATP5PF (PMID 15949477)
- FN1 (PMID 17199790)
- SERPINE1 (PMID 10768100)

The compound results in decreased expression of:
- CYP3A5, CYP3A7 (PMID 15618651)
- SOD1, SOD2 (PMID 20860658)
- ABCB11 (PMID 22673116)
- TGFB1 (PMID 17199790)

The compound results in decreased phosphorylation of protein:
- MAPK1, MAPK3 (PMID 19140230)
- CREB1 (PMID 15908479)
- EIF2S1 (PMID 11834241)
- RB1 (PMID 12595159)
- RPLP0 (PMID 16893617)

The compound results in increased expression of:
- CASP3, CASP8, CYCS, PARP1 (PMID 12680223)
- PRODH (PMID 22108328)

The compound results in increased expression of protein modified form:
- CASP3, CASP8 (PMID 16820965)
- MAPK1, MAPK3 (PMID 20427483)
- JUN (PMID 11401521)

The compound affects the localization of protein:
- BIRC5 (PMID 18407589)
- CYCS (PMID 22108328)
- NFKB1 (PMID 20540935)
- RELA (PMID 15949477)

The compound results in increased degradation of protein:
- CCND1, SP1, TAF1 (PMID 17409431)
- PPARGC1A (PMID 20860658)

The compound results in decreased susceptibility to protein:
- IL1B, LIF, TNF (PMID 7956951)
- TGFB2 (PMID 18253093)

The compound results in increased secretion of protein:
- IGFBP1 (PMID 12659874)
- LEP (PMID 11092516)
- VEGFA (PMID 20453712)

The compound results in increased phosphorylation of protein:
- MAPK1, MAPK3 (PMID 16079301)
- RB1 (PMID 11741176)

The compound binds to protein:
- PPARA, PPARG (PMID 11779144)
- YY1 (PMID 39368342)

The compound results in increased cleavage of protein:
- CASP3 (PMID 19632256)
- PARP1 (PMID 19908241)

The compound results in increased susceptibility to protein:
- INS (PMID 8772734)
- TNFSF10 (PMID 16820965)

The compound results in decreased expression of protein modified form:
- RB1 (PMID 11343236)
- RB1 (PMID 11834241)

The compound results in increased metabolism of protein:
- CDKN1A (PMID 11888673)

The compound affects the expression of mRNA:
- EGFR (PMID 32822399)

The compound results in decreased activity of mRNA:
- GLO1 (PMID 11719831)

The compound metabolite binds to protein:
- GSTP1 (PMID 21639118)

The compound metabolite results in decreased activity of protein:
- GSTP1 (PMID 21639118)

The compound results in decreased degradation of protein:
- NFKBIA (PMID 15949477)

The compound analog binds to protein:
- PPARG (PMID 18665581)

The compound results in decreased activity of protein alternative form:
- PPARG (PMID 12475986)

The compound results in increased expression of mRNA alternative form:
- PPARG (PMID 11162573)

The compound results in increased phosphorylation of protein alternative form:
- PPARG (PMID 12475986)

The compound results in decreased expression of mRNA alternative form:
- TBXA2R (PMID 16499875)

The compound results in increased oxidation of protein:
- TXN2 (PMID 17975114)

Interactions in context:
- Enzymes and Coenzymes promotes the reaction [the compound inhibits the reaction [ABCB11 protein results in increased transport of Taurodeoxycholic Acid]] (PMID 35101544)
- the compound inhibits the reaction [ABCB11 protein results in increased transport of Taurocholic Acid] (PMID 24014644)
- the compound inhibits the reaction [ABCB11 protein results in increased transport of Taurodeoxycholic Acid] (PMID 35101544)
- [the compound results in decreased activity of ABCB11 protein] which results in decreased export of Taurodeoxycholic Acid (PMID 20147439)
- [SLCO1B1 protein co-treated with ABCC2 protein] results in increased transport of the compound analog (PMID 19628752)
- the compound inhibits the reaction [TGFB1 protein results in increased expression of ACTA2 mRNA] (PMID 18162602)
- the compound inhibits the reaction [tert-Butylhydroperoxide results in increased expression of ADAM9 mRNA] (PMID 20847119)
- [the compound co-treated with tert-Butylhydroperoxide] results in increased expression of ADM mRNA (PMID 20847119)
- the compound inhibits the reaction [tert-Butylhydroperoxide results in increased expression of ADM mRNA] (PMID 20847119)
- the compound inhibits the reaction [AGT protein modified form results in decreased secretion of Nitric Oxide] (PMID 17666345)
- the compound inhibits the reaction [AGT protein modified form results in increased expression of EDN1 protein] (PMID 17666345)
- [the compound co-treated with tert-Butylhydroperoxide] results in decreased expression of AJUBA mRNA (PMID 20847119)
- the compound inhibits the reaction [tert-Butylhydroperoxide results in decreased expression of AJUBA mRNA] (PMID 20847119)
- [the compound co-treated with Aspirin] results in decreased expression of AKT1 protein (PMID 19908241)
- [the compound co-treated with Aspirin] results in decreased expression of AKT1 protein modified form (PMID 19908241)
- [the compound co-treated with tert-Butylhydroperoxide] results in decreased expression of AMOTL2 mRNA (PMID 20847119)
- the compound inhibits the reaction [tert-Butylhydroperoxide promotes the reaction [PPARG protein binds to AMOTL2 promoter]] (PMID 20847119)
- the compound inhibits the reaction [tert-Butylhydroperoxide results in decreased expression of AMOTL2 mRNA] (PMID 20847119)
- the compound inhibits the reaction [tert-Butylhydroperoxide results in increased expression of ANGPTL2 mRNA] (PMID 20847119)
- [the compound co-treated with tert-Butylhydroperoxide] results in increased expression of ANKRD37 mRNA (PMID 20847119)
- the compound inhibits the reaction [tert-Butylhydroperoxide results in increased expression of ANKRD37 mRNA] (PMID 20847119)
- the compound inhibits the reaction [[6-fluorotestosterone co-treated with Norgestrel] binds to and results in increased activity of AR protein] (PMID 33049310)
- [the compound results in increased degradation of SP1 protein] which results in decreased expression of AR mRNA (PMID 17409431)
- 2-(2-amino-3-methoxyphenyl)-4H-1-benzopyran-4-one inhibits the reaction [the compound results in increased expression of ATF3 mRNA] (PMID 16079301)
- EGR1 protein promotes the reaction [the compound results in increased expression of ATF3 mRNA] (PMID 16079301)
- MAP2K1 protein promotes the reaction [the compound results in increased expression of ATF3 mRNA] (PMID 16079301)
- [the compound co-treated with tert-Butylhydroperoxide] results in increased expression of ATF3 mRNA (PMID 20847119)
- the compound inhibits the reaction [tert-Butylhydroperoxide results in increased expression of ATF3 mRNA] (PMID 20847119)
- [the compound results in increased phosphorylation of MAPK1 protein] which results in increased expression of ATF3 protein (PMID 16079301)
- [the compound results in increased phosphorylation of MAPK3 protein] which results in increased expression of ATF3 protein (PMID 16079301)
- benzyloxycarbonylleucyl-leucyl-leucine aldehyde inhibits the reaction [the compound results in decreased expression of ATP5F1B mRNA] (PMID 20860658)
- PPARGC1A protein inhibits the reaction [the compound results in decreased expression of ATP5F1B mRNA] (PMID 20860658)
- GSK3B protein affects the susceptibility to [the compound results in increased expression of BAX protein] (PMID 20540935)
- [N-(4-methoxybenzyl)-N'-(5-nitro-1,3-thiazol-2-yl)urea results in decreased activity of GSK3B protein] results in increased susceptibility to [the compound results in increased expression of BAX protein] (PMID 20540935)
- [the compound co-treated with Tretinoin] results in decreased expression of BCL2 protein (PMID 9671760)
- BRD8 protein results in increased susceptibility to the compound (PMID 15581905)
- RXRA protein inhibits the reaction [BRD8 protein results in increased susceptibility to the compound] (PMID 15581905)
- the compound inhibits the reaction [tert-Butylhydroperoxide results in increased expression of BZW1 mRNA] (PMID 20847119)
- GSK3B protein affects the susceptibility to [the compound results in increased expression of CASP3 protein] (PMID 20540935)
- [N-(4-methoxybenzyl)-N'-(5-nitro-1,3-thiazol-2-yl)urea results in decreased activity of GSK3B protein] results in increased susceptibility to [the compound results in increased expression of CASP3 protein] (PMID 20540935)
- Palmitic Acid promotes the reaction [the compound results in increased activity of CASP3 protein] (PMID 22700542)
- [the compound co-treated with Aspirin] results in increased cleavage of and results in increased activity of CASP3 protein (PMID 19908241)
- Palmitic Acid promotes the reaction [the compound results in increased activity of CASP7 protein] (PMID 22700542)
- GSK3B protein affects the susceptibility to [the compound results in increased expression of CASP9 protein] (PMID 20540935)
- [N-(4-methoxybenzyl)-N'-(5-nitro-1,3-thiazol-2-yl)urea results in decreased activity of GSK3B protein] results in increased susceptibility to [the compound results in increased expression of CASP9 protein] (PMID 20540935)
- PPARA protein affects the reaction [the compound inhibits the reaction [TNF protein results in increased expression of CCL11 protein]] (PMID 15531761)
- the compound inhibits the reaction [TNF protein results in increased expression of CCL11 mRNA] (PMID 15531761)
- the compound inhibits the reaction [TNF protein results in increased expression of CCL11 protein] (PMID 15531761)
- [the compound co-treated with tert-Butylhydroperoxide] results in decreased expression of CCL2 mRNA (PMID 20847119)
- the compound inhibits the reaction [tert-Butylhydroperoxide promotes the reaction [PPARG protein binds to CCL2 promoter]] (PMID 20847119)
- the compound inhibits the reaction [tert-Butylhydroperoxide results in decreased expression of CCL2 mRNA] (PMID 20847119)
- the compound inhibits the reaction [TNF protein results in increased expression of CCL2 protein] (PMID 15531761)
- [mono-(2-ethylhexyl)phthalate co-treated with the compound] results in decreased secretion of CCL4 protein (PMID 20453712)
- [the compound co-treated with tert-Butylhydroperoxide] results in decreased expression of CCN2 mRNA (PMID 20847119)
- the compound inhibits the reaction [tert-Butylhydroperoxide results in decreased expression of CCN2 mRNA] (PMID 20847119)
- the compound inhibits the reaction [TGFB1 protein results in increased expression of CCN2 mRNA] (PMID 17056281)
- the compound inhibits the reaction [TGFB1 protein results in increased expression of CCN2 protein] (PMID 17056281, 19429239)
- Aspirin inhibits the reaction [the compound results in decreased expression of CCNB1 protein] (PMID 19908241)
- GSK3B protein affects the susceptibility to [the compound results in decreased expression of CCNB1 protein] (PMID 20540935)
- [N-(4-methoxybenzyl)-N'-(5-nitro-1,3-thiazol-2-yl)urea results in decreased activity of GSK3B protein] results in increased susceptibility to [the compound results in decreased expression of CCNB1 protein] (PMID 20540935)
- GSK3B protein affects the susceptibility to [the compound results in decreased expression of CCND1 protein] (PMID 20540935)
- [N-(4-methoxybenzyl)-N'-(5-nitro-1,3-thiazol-2-yl)urea results in decreased activity of GSK3B protein] results in increased susceptibility to [the compound results in decreased expression of CCND1 protein] (PMID 20540935)
- Aspirin promotes the reaction [the compound results in decreased expression of CCND3 protein] (PMID 19908241)
- the compound promotes the reaction [Aspirin results in decreased expression of CCND3 protein] (PMID 19908241)
- GSK3B protein affects the susceptibility to [the compound results in decreased expression of CCNE1 protein] (PMID 20540935)
- [N-(4-methoxybenzyl)-N'-(5-nitro-1,3-thiazol-2-yl)urea results in decreased activity of GSK3B protein] results in increased susceptibility to [the compound results in decreased expression of CCNE1 protein] (PMID 20540935)
- afimoxifene inhibits the reaction [the compound results in increased expression of CD36 protein] (PMID 27358406)
- T 0070907 inhibits the reaction [the compound results in increased expression of CD36 mRNA] (PMID 22124178)
- Tamoxifen inhibits the reaction [the compound results in increased expression of CD36 protein] (PMID 27358406)
- GSK3B protein affects the susceptibility to [the compound results in decreased expression of CDK2 protein] (PMID 20540935)
- [N-(4-methoxybenzyl)-N'-(5-nitro-1,3-thiazol-2-yl)urea results in decreased activity of GSK3B protein] results in increased susceptibility to [the compound results in decreased expression of CDK2 protein] (PMID 20540935)
- the compound promotes the reaction [Aspirin results in decreased expression of CDK2 protein] (PMID 19908241)
- the compound promotes the reaction [CDKN1A protein binds to CDK2 protein] (PMID 12717389)
- the compound promotes the reaction [CDKN1B protein binds to CDK2 protein] (PMID 12717389)
- GSK3B protein affects the susceptibility to [the compound results in decreased expression of CDK4 protein] (PMID 20540935)
- [N-(4-methoxybenzyl)-N'-(5-nitro-1,3-thiazol-2-yl)urea results in decreased activity of GSK3B protein] results in increased susceptibility to [the compound results in decreased expression of CDK4 protein] (PMID 20540935)
- 2-(2-amino-3-methoxyphenyl)-4H-1-benzopyran-4-one inhibits the reaction [the compound affects the localization of and results in increased expression of CDKN1A protein] (PMID 11888673)
- Cycloheximide inhibits the reaction [the compound results in increased expression of CDKN1A protein] (PMID 10441511)
- the compound affects the localization of and results in increased expression of CDKN1A protein (PMID 11888673)
- [the compound co-treated with IFNG protein] results in increased expression of CDKN1A mRNA (PMID 10441511)
- the compound promotes the reaction [[IFNG protein co-treated with TNF protein] results in increased expression of CDKN1A mRNA] (PMID 10441511)
- the compound results in increased expression of and affects the localization of CDKN1A protein (PMID 11343236)
- the compound results in increased expression of and results in increased stability of CDKN1A mRNA (PMID 11741176)
- CDKN1B protein affects the susceptibility to the compound (PMID 11034103)
- [the compound binds to and results in increased activity of PPARG protein] which results in decreased degradation of CDKN1B protein (PMID 14618613)
- [the compound binds to and results in increased activity of PPARG protein] which results in increased expression of and results in increased ubiquitination of CDKN1B protein (PMID 14618613)
- [the compound binds to and results in increased activity of PPARG protein] which results in increased expression of CDKN1B protein (PMID 11034103)
- [the compound co-treated with Aspirin] results in increased expression of CDKN1B protein (PMID 19908241)
- [the compound co-treated with tert-Butylhydroperoxide] results in increased expression of CDKN1C mRNA (PMID 20847119)
- the compound inhibits the reaction [tert-Butylhydroperoxide promotes the reaction [PPARG protein binds to CDKN1C promoter]] (PMID 20847119)
- the compound inhibits the reaction [tert-Butylhydroperoxide results in increased expression of CDKN1C mRNA] (PMID 20847119)
- [1-Methyl-3-isobutylxanthine co-treated with the compound co-treated with INS protein] results in increased expression of CEBPA mRNA (PMID 27003841)
- the compound inhibits the reaction [TNF protein inhibits the reaction [INS protein results in increased expression of CEBPA mRNA]] (PMID 7956951)

Compound: Troglitazone (MeSH D000077288)
